RNF144B (Homo sapiens): relations recorded in Comparative Toxicogenomics Database
Gene-to-gene relations here were derived automatically, often by joining two papers through a shared chemical. They need not mean that one gene acts on the other.

RNF144B has its expression controlled by ESR2 [PMID 20404318]; NOG [PMID 27188386]; TGFB1 [PMID 30165855].
RNF144B has its state changed by AQP7 [PMID 11972053, 32406909]; AQP9 [PMID 11972053, 19341753, 32406909]; AS3MT [PMID 28537708, 32406909]; CTSL [PMID 23968587, 32406909]; GSK3B [PMID 29724995]; GSTO1 [PMID 16930657, 32406909]; PNP [PMID 12928150, 19248796, 32406909]; SLCO1B1 [PMID 16479312, 32406909].
RNF144B is affected by (-)-epigallocatechin 3-gallate [PMID 22079256]; 17beta-estradiol [PMID 19167446, 20404318, 20660070, 21185374, 30165855, 31614463]; 2,3,7,8-tetrachlorodibenzodioxine [PMID 17101203, 19770486]; 8-Br-cAMP [PMID 22079614]; N(alpha)-methyl-L-tryptophan [PMID 31054353]; N-benzyloxycarbonyl-L-leucyl-L-leucyl-L-leucinal [PMID 29724995]; S-(1,2-dichlorovinyl)-L-cysteine [PMID 35811015]; Silver [PMID 26014281]; all-trans-retinoic acid [PMID 33167477]; aristolochic acid A [PMID 33212167]; arsenite(3-) [PMID 32406909]; belinostat [PMID 26272509, 27188386]; benzo[a]pyrene [PMID 20064835, 27901495]; bis(2-chloroethyl) sulfide [PMID 25102026]; bis(2-ethylhexyl) phthalate [PMID 31163220]; bisphenol A [PMID 27178563, 31601247, 34831106, 34947998]; cadmium atom [PMID 21120746]; chromium(6+) [PMID 30690063]; cisplatin [PMID 27392435]; cobalt dichloride [PMID 19320972]; coumestrol [PMID 19167446]; cyclosporin A [PMID 19770486, 27989131]; dorsomorphin [PMID 27188386]; doxorubicin [PMID 25529476, 29803840]; entinostat [PMID 26272509, 27188386].
RNF144B is affected by estrogen [PMID 29724995]; formaldehyde [PMID 27664576]; fulvestrant [PMID 31601247]; indometacin [PMID 16984733]; iron dichloride [PMID 35984750]; leflunomide [PMID 28988120, 29427785]; lipopolysaccharide [PMID 35811015]; lithium chloride [PMID 29724995]; melphalan [PMID 22363485]; mercury dibromide [PMID 26272509, 27188386]; methylarsonous acid [PMID 23487506]; nickel atom [PMID 25583101]; ochratoxin A [PMID 30559759]; panobinostat [PMID 26272509, 27188386]; paracetamol [PMID 22230336, 26690555, 33387578]; phenylmercury acetate [PMID 26272509, 27188386]; potassium chromate [PMID 22079256, 22714537]; progesterone [PMID 20660070]; protein kinase inhibitor [PMID 28003376]; prothioconazole [PMID 35048155]; raloxifene hydrochloride [PMID 21185374]; rofecoxib [PMID 17070997]; silicon dioxide [PMID 25895662]; sodium arsenite [PMID 28595984, 34032870, 37682722]; sulforaphane [PMID 31838189].
RNF144B is affected by sunitinib [PMID 31533062]; triadimefon [PMID 26705709]; trichostatin A [PMID 24935251]; tris(2-butoxyethyl) phosphate [PMID 29024780]; valproic acid [PMID 23179753, 24383497, 27188386, 28001369]; zoledronic acid [PMID 24714768].
RNF144B is in a complex with G3BP1.